# threonine dehydratase
KEGG ortholog K01754
Symbol: ilvA, tdcB
EC: 4.3.1.19

[Reactions catalysed]
  L-Serine <=> Pyruvate + Ammonia (R00220)
  L-Threonine <=> 2-Oxobutanoate + Ammonia (R00996)

[Pathways]
  Glycine, serine and threonine metabolism (map00260)
  Valine, leucine and isoleucine biosynthesis (map00290)
  Metabolic pathways (map01100)
  Biosynthesis of secondary metabolites (map01110)
  Carbon metabolism (map01200)
  Biosynthesis of amino acids (map01230)

[Modules]
  Isoleucine biosynthesis, threonine => 2-oxobutanoate => isoleucine (M00570)
  Betaine degradation, bacteria, betaine => pyruvate (M00975)

[Functional classification]
  Enzymes > 4. Lyases > 4.3  Carbon-nitrogen lyases > 4.3.1  Ammonia-lyases > 4.3.1.19  threonine ammonia-lyase

[Genes in model organisms]
  Drosophila melanogaster (fruit fly): Srr
  Caenorhabditis elegans (nematode): srdh-1, Y51H7C.9
  Saccharomyces cerevisiae (budding yeast): ILV1
  Arabidopsis thaliana (thale cress): OMR1
  Escherichia coli K-12 MG1655: tdcB, ilvA
  Bacillus subtilis subsp. subtilis 168: ilvA
  Danio rerio (zebrafish): 100331665
  Schizosaccharomyces pombe (fission yeast): tda1
  Oryza sativa japonica (Japanese rice): 4333898
  Mycobacterium tuberculosis H37Rv: ilvA
  Pseudomonas aeruginosa PAO1: ilvA1, PA0851, ilvA2
  Synechocystis sp. PCC 6803: ilvA

[Cross-references]
  COG: COG1171
  GO: 0004794

[References]
  Samach A et al. Biosynthetic threonine deaminase gene of tomato: isolation, structure, and upregulation in floral organs. Proc Natl Acad Sci U S A 88:2678-82 (1991) PMID:2011578
